Pathway figure: Toll-like receptor 4 signaling: A common pathway for interactions between prooxidants and extracellular disulfide high mobility group box 1 (HMGB1) protein-coupled activation
Paper: Toll-like receptor 4 signaling: A common pathway for interactions between prooxidants and extracellular disulfide high mobility group box 1 (HMGB1) protein-coupled activation. Yan Zhang, et al. Biochem Pharmacol. ;98(1):132-143. PMC4600681, F11

Caption: Prooxidants and HMGB1 act in concert to stimulate TLR4. Extracellularly released HMGB1 due to injury can potentially activate TLR4 in an autocrine or paracrine fashion. TLR4 is stimulated in response to exogenous oxidants resulting in the activation of c-Src, which interacts with TLR4 []. Increased formation of TLR4/c-Src complex leads to enhanced recruitment of different cytosolic adaptor proteins including toll-interleukin 1 receptor adaptor protein (TIRAP) that results in c-Src/NFκB/IκBα coupled activation.
